Organism: Homo sapiens
Source: DisGeNet, disease

Members (12):
1. CCL2, CNST, DIO1, DIO2, GULP1, ID2, ID3, ITGB5, KLF9, TBX3, TGOLN2, ZNF676

Category: Thyroid Diseases